Text mining of the figure suggests these Homo sapiens genes: GSC, EGF, EGFR, PDK1, AKT1, AKT2, PAK1, MTOR, JAK1, JAK2, STAT1, ELK1, STAT3

Caption: HP‐NPs induces glioma stem cell differentiation and phenotypic cell state shift from mesenchymal‐like to astrocyte‐like glioblastoma. A) Gene expression profiling of phenotypic cell states dynamics in control (CT), UFH or HP‐NP treated BT12 GSCs (24 h). Gene expression signature according to Neftel et al., 2019. Z‐scores calculated with normalized raw count values from total RNA sequencing. MES, mesenchymal‐like, AC, astrocyte‐like, NPC, neuron precursor‐like, OPC, oligodendrocyte precursor cell‐like, RG, radial glia‐like. B) Overview of the gene expression level for the HBEGF/EGFR signaling pathway in BT12 when grown for 24 h in control (CT) cell culture condition and in response to unfractionated heparin (UFH) and heparin nanoparticle (HP‐NP). Z‐scores calculated with normalized raw count values from total RNA sequencing
Paper: Therapeutic Reprogramming of Glioblastoma Phenotypic States Using Multifunctional Heparin Nanoparticles. Vadim Le Joncour, et al. Adv Sci (Weinh). 2026 Jan;13(3). PMC12806396, F7
Pathway figure: HP‐NPs induces glioma stem cell differentiation and phenotypic cell state shift from mesenchymal‐like to astrocyte‐like glioblastoma
